Siroheme biosynthesis in Yersinia pestis (strain Pestoides F)

Class: Porphyrin-containing compound metabolism

Sub-pathway: precorrin-2 from uroporphyrinogen III
Step 1 of 1: Siroheme synthase 1, gene cysG1 (YPDSF_0085), UniProt A4TGU8, EC 2.1.1.107, 1.3.1.76, 4.99.1.4
  uroporphyrinogen III + 2 S-adenosyl-L-methionine = precorrin-2 + 2 S-adenosyl-L-homocysteine + H(+) [RHEA:32459]
  precorrin-2 + NAD(+) = sirohydrochlorin + NADH + 2 H(+) [RHEA:15613]
  siroheme + 2 H(+) = sirohydrochlorin + Fe(2+) [RHEA:24360]
  Evidence for the pathway: by sequence model
Step 1 of 1: Siroheme synthase 2, gene cysG2 (YPDSF_2993), UniProt A4TPZ1, EC 2.1.1.107, 1.3.1.76, 4.99.1.4
  uroporphyrinogen III + 2 S-adenosyl-L-methionine = precorrin-2 + 2 S-adenosyl-L-homocysteine + H(+) [RHEA:32459]
  precorrin-2 + NAD(+) = sirohydrochlorin + NADH + 2 H(+) [RHEA:15613]
  siroheme + 2 H(+) = sirohydrochlorin + Fe(2+) [RHEA:24360]
  Function: Multifunctional enzyme that catalyzes the SAM-dependent methylations of uroporphyrinogen III at position C-2 and C-7 to form precorrin-2 via precorrin-1. Then it catalyzes the NAD-dependent ring dehydrogenation of precorrin-2 to yield sirohydrochlorin. Finally, it catalyzes the ferrochelation of sirohydrochlorin to yield siroheme.
  Evidence for the pathway: by sequence model

Sub-pathway: sirohydrochlorin from precorrin-2
Step 1 of 1: Siroheme synthase 1, gene cysG1 (YPDSF_0085), UniProt A4TGU8, EC 2.1.1.107, 1.3.1.76, 4.99.1.4
  uroporphyrinogen III + 2 S-adenosyl-L-methionine = precorrin-2 + 2 S-adenosyl-L-homocysteine + H(+) [RHEA:32459]
  precorrin-2 + NAD(+) = sirohydrochlorin + NADH + 2 H(+) [RHEA:15613]
  siroheme + 2 H(+) = sirohydrochlorin + Fe(2+) [RHEA:24360]
  Evidence for the pathway: by sequence model
Step 1 of 1: Siroheme synthase 2, gene cysG2 (YPDSF_2993), UniProt A4TPZ1, EC 2.1.1.107, 1.3.1.76, 4.99.1.4
  uroporphyrinogen III + 2 S-adenosyl-L-methionine = precorrin-2 + 2 S-adenosyl-L-homocysteine + H(+) [RHEA:32459]
  precorrin-2 + NAD(+) = sirohydrochlorin + NADH + 2 H(+) [RHEA:15613]
  siroheme + 2 H(+) = sirohydrochlorin + Fe(2+) [RHEA:24360]
  Function: Multifunctional enzyme that catalyzes the SAM-dependent methylations of uroporphyrinogen III at position C-2 and C-7 to form precorrin-2 via precorrin-1. Then it catalyzes the NAD-dependent ring dehydrogenation of precorrin-2 to yield sirohydrochlorin. Finally, it catalyzes the ferrochelation of sirohydrochlorin to yield siroheme.
  Evidence for the pathway: by sequence model

Sub-pathway: siroheme from sirohydrochlorin
Step 1 of 1: Siroheme synthase 1, gene cysG1 (YPDSF_0085), UniProt A4TGU8, EC 2.1.1.107, 1.3.1.76, 4.99.1.4
  uroporphyrinogen III + 2 S-adenosyl-L-methionine = precorrin-2 + 2 S-adenosyl-L-homocysteine + H(+) [RHEA:32459]
  precorrin-2 + NAD(+) = sirohydrochlorin + NADH + 2 H(+) [RHEA:15613]
  siroheme + 2 H(+) = sirohydrochlorin + Fe(2+) [RHEA:24360]
  Evidence for the pathway: by sequence model
Step 1 of 1: Siroheme synthase 2, gene cysG2 (YPDSF_2993), UniProt A4TPZ1, EC 2.1.1.107, 1.3.1.76, 4.99.1.4
  uroporphyrinogen III + 2 S-adenosyl-L-methionine = precorrin-2 + 2 S-adenosyl-L-homocysteine + H(+) [RHEA:32459]
  precorrin-2 + NAD(+) = sirohydrochlorin + NADH + 2 H(+) [RHEA:15613]
  siroheme + 2 H(+) = sirohydrochlorin + Fe(2+) [RHEA:24360]
  Evidence for the pathway: by sequence model
